MNXR201351: reaction in the MetaNetX namespace

Reaction: reduced [NADPH--hemoprotein reductase] + 6alpha-hydroxycastasterone + O2 = oxidized [NADPH--hemoprotein reductase] + castasterone + 2 H2O
Not balanced or not checked.
Compounds:
- reduced [NADPH--hemoprotein reductase] (MNXM1090405; rheaG:11964)
- 6alpha-hydroxycastasterone (MNXM1372035; chebi:20760), C28H50O5, charge 0, SMILES CC(C)[C@H](C)[C@@H](O)[C@H](O)[C@@H](C)[C@H]1CC[C@H]2[C@@H]3C[C@H](O)[C@H]4C[C@H](O)[C@H](O)C[C@]4(C)[C@H]3CC[C@]12C
- O2 (MNXM735438; chebi:15379), O2, charge 0, SMILES O=O
- oxidized [NADPH--hemoprotein reductase] (MNXM1090406; rheaG:11965)
- castasterone (MNXM736443; chebi:23051), C28H48O5, charge 0, SMILES CC(C)[C@H](C)[C@@H](O)[C@H](O)[C@@H](C)[C@H]1CC[C@H]2[C@@H]3CC(=O)[C@H]4C[C@H](O)[C@H](O)C[C@]4(C)[C@H]3CC[C@]12C
- H2O (WATER; mnx:WATER), H2O, charge 0, SMILES [H]O[H]

The same reaction in each source database:
- Rhea 69879: 6alpha-hydroxycastasterone + reduced [NADPH--hemoprotein reductase] + O2 = castasterone + oxidized [NADPH--hemoprotein reductase] + 2 H2O + H(+)
